Triacylglycerol (18:1(9Z)/18:1(9Z)/16:0) (cpd30599) in ModelSEED biochemistry

Formed in:
- Palmitoyl-CoA + 1,2-Diacyl-sn-glycerol (1,2-di-(9Z)-octadecenoyl, 18:1(9Z)/18:1(9Z)) <=> CoA + Triacylglycerol (18:1(9Z)/18:1(9Z)/16:0) (rxn34835)
- 1,2-Diacyl-sn-glycerol (1,2-di-(9Z)-octadecenoyl, 18:1(9Z)/18:1(9Z)) + 1-(11Z)-octadecenoyl,2-hexadecanoyl-sn-glycerol 3-phosphate <=> 1-octadec-11-enoyl-sn-glycerol 3-phosphate + Triacylglycerol (18:1(9Z)/18:1(9Z)/16:0) (rxn35075)
- 1,2-Diacyl-sn-glycerol (1,2-di-(9Z)-octadecenoyl, 18:1(9Z)/18:1(9Z)) + 1-(9Z)-octadecenoyl,2-hexadecanoyl-sn-glycerol 3-phosphate <=> 1-octadec-9-enoyl-sn-glycerol 3-phosphate + Triacylglycerol (18:1(9Z)/18:1(9Z)/16:0) (rxn35076)
Consumed in:
- H2O + Triacylglycerol (18:1(9Z)/18:1(9Z)/16:0) <=> H+ + Palmitate + 1,2-Diacyl-sn-glycerol (1,2-di-(9Z)-octadecenoyl, 18:1(9Z)/18:1(9Z)) (rxn35129)